Pathway figure: QS-dependent changes in the levels of metabolites involved in central carbon metabolism
Paper: Bacterial quorum sensing and metabolic slowing in a cooperative population. Jae Hyung An, et al. Proc Natl Acad Sci U S A. 2014 Oct 14;111(41):14912-14917. PMC4205598, F2

Caption: QS-dependent changes in the levels of metabolites involved in central carbon metabolism. The levels of metabolites of the Entner–Doudoroff and pentose phosphate pathways were plotted on pathway maps. The x and y axes refer to two different incubation times and show metabolite concentrations (in pmol per 109 cells), respectively. Red, blue, and black lines indicate wild-type BGR1, the tofI mutant BGS2, and the qsmR mutant BGS9, respectively. Blunt arrows in red indicate QsmR-mediated repression of target genes. Each value is an average of data from three independent experiments, and statistical analysis of the data are presented in .
